MNXR178291: RXN-9109.c

Reaction: 1,3,8-trihydroxy-2-methoxyanthraquinone (MNXM32251) = 1,6,8-trihydroxy-7-methoxy-2-methylanthraquinone (MNXM32386)
Not balanced or not checked.
Compounds:
- 1,3,8-trihydroxy-2-methoxyanthraquinone (MNXM32251; metacycM:CPD-9624), C15H10O6, charge 0, SMILES COC1=C(O)C2=C(C=C1O)C(=O)C1=C(C2=O)C(O)=CC=C1
- 1,6,8-trihydroxy-7-methoxy-2-methylanthraquinone (MNXM32386; metacycM:CPD-9627), C16H12O6, charge 0, SMILES COC1=C(O)C2=C(C=C1O)C(=O)C1=C(C2=O)C(O)=C(C)C=C1

The same reaction in each source database:
- ModelSEED rxn28427 (RXN-9109.c): 1,6,8-trihydroxy-7-methoxy-2-methylanthraquinone = 1,3,8-trihydroxy-2-methoxyanthraquinone
